EC 6.3.2.12: dihydrofolate synthase (BRENDA) (part 1 of 2)
Reaction: ATP + 7,8-dihydropteroate + L-glutamate = ADP + phosphate + 7,8-dihydropteroylglutamate
Class: Ligases > Forming carbon-nitrogen bonds > Acid—amino-acid ligases (peptide synthases)
Synonyms: 7,8-Dihydrofolate synthetase, 7,8-Dihydropteroate:L-glutamate ligase (ADP), Dihydrofolate synthetase, FHFS, FHFS/FPGS, Folylpoly-(gamma-glutamate) synthetase-dihydrofolate synthase, Folylpoly-gamma-glutamate synthetase-dihydrofolate synthetase, Synthetase, dihydrofolate, DHFR, H2-folate synthetase, dihydrofolate synthetase-folylpolyglutamate synthetase, DHFS, dihydropteroate:L-glutamate ligase (ADP-forming), dihydrofolate reductase, FolC, dihydrofolate synthase, PfDHFS-FPGS, PNEJI1_000945, Rv2447c, LH57_13380
BRENDA pathways: tetrahydrofolate metabolism
KEGG pathways: Folate biosynthesis
MetaCyc pathways: tetrahydrofolate biosynthesis I; tetrahydrofolate biosynthesis II

Bognar, A.L.; Shane, B. Bacterial folylpoly(gamma-glutamate) synthase-dihydrofolate synthase (1986), Methods Enzymol., 122, 349-359.
Organisms: Corynebacterium sp.
Protein: enzyme posseses both dihydrofolate synthetase activity and folylpolyglutamate synthetase activity
Substrates and products: ATP + 7,8-dihydropteroate + L-Glu -> ADP + phosphate + 7,8-dihydrofolate; ATP + 7,8-dihydropteroate + L-glutamate -> ADP + phosphate + 7,8-dihydropteroylglutamate (ATP in form of MgATP2-)
Inhibitors (-): 5,6,7,8-tetrahydrofolate does not significantly inhibit
KM: 0.0029 mM for ATP; 1.38 mM for L-Glu
Subunits: monomer (1 * 53000, SDS-PAGE)
Molecular weight: 51000 Da (gel filtration); 53000 Da (1 * 53000, SDS-PAGE)

Bognar, A.L.; Osborne, C.; Shane, B.; Singer, S.C.; Ferone, R. Folylpoly-gamma-glutamate synthetase-dihydrofolate synthetase. Cloning and high expression of the Escherichia coli folC gene and purification and properties of the gene product (1985), J. Biol. Chem., 260, 5625-5630.
Organisms: Escherichia coli
Substrates and products: ATP + 7,8-dihydropteroate + L-Glu -> ADP + phosphate + 7,8-dihydrofolate; ATP + 7,8-dihydropteroate + L-glutamate -> ADP + phosphate + 7,8-dihydropteroylglutamate (ATP in form of MgATP2-)
KM: 0.0006 mM for 7,8-dihydropteroate; 0.0069 mM for ATP; 0.0081 mM for ATP; 3.9 mM for Glu
Specific activity: 0.535 µmol/min/mg

Pongsamart, S.; Ho, R.I.; Corman, L.; Foye, W.O. Characterization and inhibition of dihydrofolate synthetase from Neisseria gonorrhoeae (1984), Mol. Cell. Biochem., 59, 165-171.
Organisms: Neisseria gonorrhoeae
Substrates and products: ATP + 7,8-dihydropteroate + L-Glu -> ADP + phosphate + 7,8-dihydrofolate
Metals and ions: K+ (maximal activity at 80 mM); K+ (monovalent cation requirement is satisfied by K+ or NH4+); Mg2+ (divalent cation required, Mg2+ or Mn2+); Mn2+ (divalent cation required); NH4+ (monovalent cation required, K+ or NH4+, maximal activity at 20 mM)
Inhibitors (-): 7,8-dihydrofolate (noncompetitive with respect to dihydropteroate, competitive with respect to L-Glu); p-hydroxymercuribenzoate; PCMB
KM: 0.035 mM for 7,8-dihydropteroate; 0.65 mM for L-Glu
pH optimum: 9.3
pH range: 8-9.5 (8: about 25% of maximal activity, 9.5: about 85% of maximal activity)
Storage: -60°C, stable; 4°C, 50% loss of activity after 6 weeks

Shane, B. Properties of Corynebacterium species dihydrofolate synthetase-folylpolyglutamate synthetase (1983), Chem. Biol. Pteridines, Proc. Int. Symp. Pteridines Folic Acid Deriv. Chem. Biol. Clin. Aspects, , 621-626.
Organisms: Corynebacterium sp.
Protein: enzyme posseses both dihydrofolate synthetase activity and folylpolyglutamate synthetase activity
Substrates and products: ATP + 7,8-dihydropteroate + L-Glu -> ADP + phosphate + 7,8-dihydrofolate; dATP + 7,8-dihydropteroate + L-Glu -> dADP + phosphate + 7,8-dihydrofolate (40.5% of the activity relative to ATP); GTP + 7,8-dihydropteroate + L-Glu -> GDP + phosphate + 7,8-dihydrofolate (11.0% of the activity relative to ATP); ITP + 7,8-dihydropteroate + L-Glu -> IDP + phosphate + 7,8-dihydrofolate (7.8% of the activity relative to ATP); UTP + 7,8-dihydropteroate + L-Glu -> UDP + phosphate + 7,8-dihydrofolate (79.8% of the activity relative to ATP)
Metals and ions: K+ (monovalent cation required, 200 mM K+ is most effective)
Inhibitors (-): pABA
KM: 0.0012 mM for 7,8-dihydropteroate
pH optimum: 10
Stability: relatively stable to trypsin pretreatment and relatively large amounts of protease and a temperature of 37°C are required for digestion

Shane, B.; Cichowicz, D.J. Folylpoly-gamma-glutamate synthetases: properties and regulation (1983), Adv. Exp. Med. Biol., 163, 149-165.
Organisms: Corynebacterium sp.
Protein: enzyme posseses both dihydrofolate synthetase activity and folylpolyglutamate synthetase activity
Substrates and products: ATP + 7,8-dihydropteroate + L-Glu -> ADP + phosphate + 7,8-dihydrofolate
KM: 3.5 mM for Glu

Ferone, R.; Warskow, A. Co-purification of dihydrofolate synthetase and N-10formyltetrahydropteroyldiglutamate synthetase from E. coli (1983), Adv. Exp. Med. Biol., 163, 167-181.
Organisms: Escherichia coli
Protein: enzyme posseses dihydrofolate synthetase and N10-formyltetrahydropteroyldiglutamate synthetase activity
Substrates and products: ATP + 7,8-dihydropteroate + L-Glu -> ADP + phosphate + 7,8-dihydrofolate
Metals and ions: K+ (monovalent cation required); K+ (monovalent cation requirement is satisfied by K+, Rb+ or NH4+); NH4+ (monovalent cation requirement is satisfied by K+, Rb+ or NH4+); Rb+ (monovalent cation requirement is satisfied by K+, Rb+ or NH4+)
Inhibitors (-): no inhibition by 10N-formyltetrahydropteroyldiglutamate

Pongsamart, S.; Ho, R.I.; Corman, L.; Foye, W.O. Inhibition of dihydrofolate synthetase from Neisseria gonorrhoeae by dihydropteroate and dihydrofolate derivatives (1981), Chem. Biol. Interact., 36, 369-373.
Organisms: Neisseria gonorrhoeae
Substrates and products: ATP + 7,8-dihydropteroate + L-Glu -> ADP + phosphate + 7,8-dihydrofolate
Inhibitors (-): Dihydro-10-carbonylfolic acid; Dihydro-10-carbonylpteroic acid; Dihydro-10-thiofolic acid; Dihydro-10-thiopteroic acid; Dihydrofolate derivatives; dihydrofolic acid; dihydrohomopteroic acid; Dihydroisopteroic acid; Dihydropteroate derivatives

Iwai, K.; Ikeda, M.; Kobashi, M. Intracellular distribution, purification, and properties of dihydrofolate synthetase from pea seedlings (1980), Methods Enzymol., 66, 581-585.
Organisms: Pisum sativum
Substrates and products: ATP + 7,8-dihydropteroate + L-Glu -> ADP + phosphate + 7,8-dihydrofolate
Metals and ions: Mg2+ (optimal concentration: 5.0 mM); Mg2+ (divalent cation required, Mg2+ or Mn2+); Mn2+ (divalent cation required); Mn2+ (optimal concentration: 0.5 mM); Mn2+ (143% as effective as Mg2+)
Inhibitors (-): ADP
Localisation: chloroplast; mitochondrion; soluble
Source tissue: seedling

Ho, R.I. A simple radioassay for dihydrofolate synthetase activity in Escherichia coli and its application to an inhibition study of new pteroate analogs (1980), Methods Enzymol., 66, 576-581.
Organisms: Escherichia coli
Substrates and products: ATP + 7,8-dihydropteroate + L-Glu -> ADP + phosphate + 7,8-dihydrofolate
Inhibitors (-): Dihydro-10-thiopteroic acid; dihydrofolic acid; dihydrohomopteroic acid; Dihydroisopteroic acid
Application: analysis (a simple radioassay for dihydrofolate synthetase activity and its application to an inhibition study of new pteroate analogs)

Roland, S.; Ferone, R.; Harvey, R.J.; Styles, V.L.; Morrison, R.W. The characteristics and significance of sulfonamides as substrates for Escherichia coli dihydropteroate synthase (1979), J. Biol. Chem., 254, 10337-10345.
Organisms: Escherichia coli, Escherichia coli B / ATCC 11303
Protein: B [Escherichia coli, Escherichia coli B / ATCC 11303]
Substrates and products: ATP + 7,8-dihydropteroate + L-Glu -> ADP + phosphate + 7,8-dihydrofolate [Escherichia coli, Escherichia coli B / ATCC 11303]
Inhibitors (-): Dihydropterin-sulfonamides [Escherichia coli]

Ikeda, M.; Iwai, K. Some characteristics of the dihydrofolate synthetase from Serratia indica (1976), J. Nutr. Sci. Vitaminol., 22, 365-373.
Organisms: Serratia indica
Protein: IFO 3759
Substrates and products: ATP + 7,8-dihydropteroate + L-Glu -> ADP + phosphate + 7,8-dihydrofolate
Metals and ions: Fe2+ (divalent cation requirement is satisfied by Mg2+, Mn2+ or Fe2+); K+ (optimal concentration is 50 mM); K+ (Km: 7 mM); K+ (monovalent cation requirement is satisfied by K+, Rb+ or NH4+); Mg2+ (maximal activity at 5 mM, inhibition at higher concentration); Mg2+ (divalent cation requirement is satisfied by Mg2+, Mn2+ or Fe2+); Mn2+ (divalent cation requirement is satisfied by Mg2+, Mn2+ or Fe2+); NH4+ (monovalent cation requirement is satisfied by K+, Rb+ or NH4+); Rb+ (monovalent cation requirement is satisfied by K+, Rb+ or NH4+); Rb+ (maximal activity at 100 mM, Km: 13 mM)
Inhibitors (-): dihydrohomopteroic acid; Tetrahydrohomopteroate
KM: 0.00025 mM for 7,8-dihydropteroate (with addition of 100 mM K+); 0.0013 mM for 7,8-dihydropteroate (with addition of 7.5 mM K+); 0.22 mM for ATP (with addition of 100 mM K+); 0.25 mM for L-Glu (with addition of 100 mM K+); 0.29 mM for ATP (with addition of 7.5 mM K+); 9.1 mM for L-Glu (with addition of 7.5 mM K+)

Ikeda, M.; Iwai, K. Purification and properties of the dihydrofolate synthetase from Serratia indica (1976), J. Nutr. Sci. Vitaminol., 22, 235-248.
Organisms: Serratia indica
Protein: IFO 3759
Substrates and products: ATP + 7,8-dihydropteroate + L-Glu -> ADP + phosphate + 7,8-dihydrofolate; GTP + 7,8-dihydropteroate + L-Glu -> GDP + phosphate + 7,8-dihydrofolate (37% of the activity relative to ATP); ITP + 7,8-dihydropteroate + L-Glu -> IDP + phosphate + 7,8-dihydrofolate (59% of the activity relative to ATP)
Metals and ions: K+ (required); Mg2+ (required)
Inhibitors (-): ADP; PCMB
Specific activity: 0.0155 µmol/min/mg
Molecular weight: 47000 Da (gel filtration)
pH optimum: 9
pH range: 7.5-11 (7.5: about 30% of maximal activity, 11.0: about 70% of maximal activity)
Thermal stability: 70 °C (30 min, almost complete loss of activity)
Storage: -20°C, unstable; stable in the form of an ammonium sulfate precipitate in an ice bath for 3 months

Ho, R.I.; Corman, L.; Ho, J.; Nair, M.G. A simple radioassay for dihydrofolate synthetase activity in Escherichia coli and its applicationto an inhibition study of new pteroate analogs (1976), Anal. Biochem., 73, 493-500.
Organisms: Escherichia coli, Neisseria meningitidis
Substrates and products: ATP + 7,8-dihydropteroate + L-Glu -> ADP + phosphate + 7,8-dihydrofolate [Escherichia coli, Neisseria meningitidis]
Inhibitors (-): Dihydro-10-thiopteroic acid [Escherichia coli]; dihydrofolic acid [Escherichia coli]; dihydrohomopteroic acid [Escherichia coli]; Dihydroisopteroic acid [Escherichia coli]
Application: analysis (a simple radioassay for dihydrofolate synthetase activity and its application to an inhibition study of new pteroate analogs) [Escherichia coli]

Webb, S.R.; Ferone, R. Inhibition of dihydrofolate synthetase by folate, homofolate, pteroate and homopteroate and their reduced forms (1976), Biochim. Biophys. Acta, 422, 419-426.
Organisms: Escherichia coli, Escherichia coli B / ATCC 11303
Protein: B [Escherichia coli, Escherichia coli B / ATCC 11303]
Substrates and products: ATP + 7,8-dihydropteroate + L-Glu -> ADP + phosphate + 7,8-dihydrofolate [Escherichia coli, Escherichia coli B / ATCC 11303]
Inhibitors (-): 7,8-dihydrofolate [Escherichia coli]; dihydrohomopteroic acid [Escherichia coli]

Iwai, K.; Ikeda, M. Purification and properties of the dihydrofolate synthetase from pea seedlings (1975), J. Nutr. Sci. Vitaminol., 21, 7-18.
Organisms: Pisum sativum
Substrates and products: ATP + 7,8-dihydropteroate + L-Glu -> ADP + phosphate + 7,8-dihydrofolate
Metals and ions: K+ (K+ is most effective); K+ (monovalent cation requirement is satisfied by K+, Rb+ or NH4+); Mg2+ (Km: 1.1 mM); Mn2+ (Km: 0.063 mM); Mn2+ (divalent cation required); NH4+; Rb+ (monovalent cation requirement is satisfied by K+, Rb+ or NH4+)
KM: 0.001 mM for 7,8-dihydropteroate; 0.1 mM for ATP; 1.5 mM for Glu
Specific activity: 0.007 µmol/min/mg
Source tissue: seedling
Molecular weight: 56000 Da (gel filtration)
pH optimum: 8.8
pH range: 7.5-11 (7.5: about 50% of maximal activity, 11.0: about 80% of activity maximum)

Ikeda, M.; Iwai, K. The intracellular localization and stability of the dihydrofolate synthetase in pea seedlings (1975), J. Nutr. Sci. Vitaminol., 21, 1-6.
Organisms: Pisum sativum, Spinacia oleracea
Substrates and products: ATP + 7,8-dihydropteroate + L-Glu -> ADP + phosphate + 7,8-dihydrofolate [Spinacia oleracea, Pisum sativum]
Localisation: mitochondrion [Spinacia oleracea, Pisum sativum]; soluble [Spinacia oleracea, Pisum sativum]
Source tissue: leaf [Spinacia oleracea]; seedling [Pisum sativum]
Stability: enzyme which is extracted from the isolated mitochondria is relatively stable in comparison with that extracted from whole cells [Pisum sativum]

Brown, G.M. Dihydrofolate synthetase (1971), Methods Enzymol., 18B, 771-775.
Organisms: Escherichia coli
Substrates and products: ATP + 7,8-dihydropteroate + L-Glu -> ADP + phosphate + 7,8-dihydrofolate; GTP + 7,8-dihydropteroate + L-Glu -> GDP + phosphate + 7,8-dihydrofolate (35% of the activity relative to ATP); ITP + 7,8-dihydropteroate + L-Glu -> IDP + phosphate + 7,8-dihydrofolate (at 60% of the activity relative to ATP)
Metals and ions: K+ (monovalent cation requirement is satisfied by K+ or NH4+); Mg2+ (required)

Shiota, T.; Baugh, C.M.; Jackson, R.; Dillard, R. The enzymatic synthesis of hydroxymethyldihydropteridine pyrophosphate and dihydrofolate (1969), Biochemistry, 8, 5022-5028.
Organisms: Lactiplantibacillus plantarum
Substrates and products: ATP + 7,8-dihydropteroate + L-Glu -> ADP + phosphate + 7,8-dihydrofolate

Griffin, M.J.; Brown, G.M. The biosynthesis of folic acid. III. Enzymatic formation of dihydrofolic acid from dihydropteroic acid and of tetrahydropteroylpolyglutamic acid compounds from tetrahydrofolic acid (1964), J. Biol. Chem., 239, 310-316.
Organisms: Corynebacterium sp., Enterococcus faecalis, Escherichia coli, Mycobacterium avium, Mycolicibacterium phlei, Neurospora crassa, Priestia megaterium, Saccharomyces cerevisiae
Protein: enzyme posseses both dihydrofolate synthetase activity and folylpolyglutamate synthetase activity [Corynebacterium sp.]
Substrates and products: ATP + 7,8-dihydropteroate + L-Glu -> ADP + phosphate + 7,8-dihydrofolate [Escherichia coli, Saccharomyces cerevisiae, Neurospora crassa, Priestia megaterium, Enterococcus faecalis, Corynebacterium sp., Mycolicibacterium phlei, Mycobacterium avium]

Lacks, S.A.; Greenberg, B.; Lopez, P. A cluster of four genes encoding enzymes for five steps in the folate biosynthetic pathway of Streptococcus pneumoniae (1995), J. Bacteriol., 177, 66-74.
Organisms: Streptococcus pneumoniae
Substrates and products: ATP + 7,8-dihydropteroate + L-Glu -> ADP + phosphate + 7,8-dihydrofolate

Fussenegger, M.; Meyer, T.F. Cloning and characterization of the Neisseria gonorrhoeae MS11 folC gene (1996), Mol. Gen. Genet., 250, 277-285.
Organisms: Neisseria gonorrhoeae
Substrates and products: ATP + 7,8-dihydropteroate + L-Glu -> ADP + phosphate + 7,8-dihydrofolate

Neuburger, M.; Rebeille, F.; Jourdain, A.; Nakamura, S.; Douce, R. Mitochondia are a major site for folate and thymidylate syntheis in plants (1996), J. Biol. Chem., 271, 9466-9472.
Organisms: Pisum sativum
Natural substrates and products: ATP + 7,8-dihydropteroate + L-Glu -> ? (enzyme of 5,6,7,8-tetrahydropteroyl-Glun synthesis pathway)
Substrates and products: ATP + 7,8-dihydropteroate + L-Glu -> ADP + phosphate + 7,8-dihydrofolate
Localisation: mitochondrion

Patel, O.; Castelli, L.; Fernley, R.; Coloe, P.; Macreadie, I. Production of a functional dihydrofolate synthase with a cleavable poly-His tag in Saccharomyces cerevisiae (2002), Biotechnol. Lett., 24, 657-662.
Organisms: Saccharomyces cerevisiae, Saccharomyces cerevisiae CUY13
Protein: CUY13 strain [Saccharomyces cerevisiae, Saccharomyces cerevisiae CUY13]
Substrates and products: ATP + 7,8-dihydropteroate + L-Glu -> ADP + phosphate + 7,8-dihydrofolate [Saccharomyces cerevisiae, Saccharomyces cerevisiae CUY13]
Cloning: expression of a histidine-tagged recombinant enzyme in a Saccharomyces cerevisiae lacking a DHFS functional gene [Saccharomyces cerevisiae]
Purification: purification of a histidine-tagged recombinant enzyme using metal-affinity chromatography [Saccharomyces cerevisiae]
Application: biotechnology (production of active dihidrofolate synthase in milligram scale) [Saccharomyces cerevisiae]
Names used: DHFS [Saccharomyces cerevisiae]

Salcedo, E.; Cortese, J.F.; Plowe, C.V.; Sims, P.F.G.; Hyde, J.E. A bifunctional dihydrofolate synthetase--folylpolyglutamate synthetase in Plasmodium falciparum identified by functional complementation in yeast and bacteria (2001), Mol. Biochem. Parasitol., 112, 239-252.
Organisms: Plasmodium falciparum
Protein: dhfs-fpgs (Q9U738) (the gene encodes a protein with both dihydrofolate synthase and folylpolyglutamate synthase activities; 3D7, K1, Tak9, M24, K39, HB3, W282, V1/S, Dd2 and FCB lines)
Substrates and products: ATP + 7,8-dihydropteroate + L-Glu -> ADP + phosphate + 7,8-dihydrofolate; the expression of the enzyme in Escherichia coli and Saccharomyces cerevisiae defective strains restores Escherichia coli cells to methionine and glycine prototrophy on minimal medium, but cannot entirely compensate for the loss of the native homologue in Saccharomyces cerevisiae. The malarial gene encodes a protein carrying dihydrofolate synthetase and folylpolyglutamate synthetase activities, both needed for the de novo folate synthesis
Variants: removal of the first 16 or 40 residues of the protein does not abolish the enzyme activity
Cloning: expression in Escherichia coli and Saccharomyces cerevisiae
Names used: DHFS; dihydrofolate synthetase-folylpolyglutamate synthetase; H2-folate synthetase

Ravanel, S.; Cherest, H.; Jabrin, S.; Grunwald, D.; Surdin-Kerjan, Y.; Douce, R.; Rebeille, F. Tetrahydrofolate biosynthesis in plants: molecular and functional characterization of dihydrofolate synthetase and three isoforms of folylpolyglutamate synthetase in Arabidopsis thaliana (2001), Proc. Natl. Acad. Sci. USA, 98, 15360-15365.
Organisms: Arabidopsis thaliana
Protein: DHFS (Q8W041) (ecotype Wassilewskija)
Substrates and products: ATP + 7,8-dihydropteroate + L-Glu -> ADP + phosphate + 7,8-dihydrofolate
Localisation: mitochondrial matrix
Subunits: x * 53000, SDS-PAGE
Molecular weight: 53000 Da (x * 53000, SDS-PAGE)
Cloning: expression of a histidine-tagged recombinant enzyme in a Saccharomyces cerevisiae lacking a DHFS functional gene
Purification: purification of a histidine-tagged recombinant enzyme using metal-affinity chromatography
Names used: DHFS

Mathieu, M.; Debousker, G.; Vincent, S.; Viviani, F.; Bamas-Jacques, N.; Mikol, V. Escherichia coli FolC structure reveals an unexpected dihydrofolate binding site providing an attractive target for anti-microbial therapy (2005), J. Biol. Chem., 280, 18916-18922.
Organisms: Escherichia coli
Inhibitors (-): in Escherichia coli, the addition of L-glutamate to dihydropteroate (dihydrofolate synthetase activity) and the subsequent additions of L-glutamate to tetrahydrofolate (folylpolyglutamate synthetase (FPGS) activity) are catalyzed by the same enzyme, FolC. The presence of a folate binding site in Escherichia coli FolC, which is different from the one seen in folylpolyglutamate synthetases, provides avenues for the design of specific inhibitors of this enzyme in antimicrobial therapy
Crystal structure: hanging drop method in 1.2-1.7 M ammonium sulfate
Cloning: the folC gene from Escherichia coli is cloned in plasmid pET29. The resulting plasmid, pVRC1432, is transferred into the Escherichia coli BL21 strain
Names used: FolC

Levin, I.; Giladi, M.; Altman-Price, N.; Ortenberg, R.; Mevarech, M. An alternative pathway for reduced folate biosynthesis in bacteria and halophilic archaea (2004), Mol. Microbiol., 54, 1307-1318.
Organisms: Haloarcula marismortui, Halobacterium salinarum, Haloferax volcanii
Cloning: expression in Escherichia coli [Haloferax volcanii]
Names used: DHFR [Haloarcula marismortui, Halobacterium salinarum, Haloferax volcanii]; dihydrofolate reductase (gene codes for proteins with an N-terminal domain homologous to dihydrofolate synthase (FolC) and a C-terminal domain homologous to dihydropteroate synthase) [Haloarcula marismortui, Halobacterium salinarum, Haloferax volcanii]

Hauser, P.M.; Macreadie, I.G. Isolation of the Pneumocystis carinii dihydrofolate synthase gene and functional complementation in Saccharomyces cerevisiae (2006), FEMS Microbiol. Lett., 256, 244-250.
Organisms: Pneumocystis carinii
Protein: FAS2 (Q2VIK1)
Natural substrates and products: ATP + 7,8-dihydropteroate + L-glutamate -> ADP + phosphate + 7,8-dihydropteroylglutamate (the enzyme is involved in the essential biosynthesis of folates)
Cloning: Pneumocystis carinii DHFS expressed from a plasmid functionally complements a Saccharomyces cerevisiae mutant with no DHFS
Names used: DHFS

Wang, P.; Wang, Q.; Yang, Y.; Coward, J.K.; Nzila, A.; Sims, P.F.; Hyde, J.E. Characterisation of the bifunctional dihydrofolate synthase-folylpolyglutamate synthase from Plasmodium falciparum; a potential novel target for antimalarial antifolate inhibition (2010), Mol. Biochem. Parasitol., 172, 41-51.
Organisms: Plasmodium falciparum
Protein: bifunctional dihydrofolate synthase-folylpolyglutamate synthase
Substrates and products: ATP + 7,8-dihydropteroate + L-Glu -> ADP + phosphate + 7,8-dihydrofolate; ATP + L-glutamate + 7,8-dihydropteroate -> ADP + phosphate + 7,8-dihydropteroylglutamate (assay at pH 10, 37°C)
Inhibitors (-): 2-[[(4-[[(2-amino-4-oxo-3,4-dihydropteridin-6-yl)methyl]amino]phenyl)(hydroxy)phosphoryl]methyl]pentanedioic acid (selective for dihydrofolate synthase activity); 2-[[[(3S)-3-[(4-[[(2-amino-4-oxo-3,4-dihydropteridin-6-yl)methyl]amino]benzoyl)amino]-3-carboxypropyl](hydroxy)phosphoryl]methyl]pentanedioic acid; not inhibitory: methotrexate
Ki: 0.00014 mM for 2-[[(4-[[(2-amino-4-oxo-3,4-dihydropteridin-6-yl)methyl]amino]phenyl)(hydroxy)phosphoryl]methyl]pentanedioic acid; 0.00014 mM for 2-[[(4-[[(2-amino-4-oxo-3,4-dihydropteridin-6-yl)methyl]amino]phenyl)(hydroxy)phosphoryl]methyl]pentanedioic acid (pH 10.0, 37°C); 0.00169 mM for 2-[[[(3S)-3-[(4-[[(2-amino-4-oxo-3,4-dihydropteridin-6-yl)methyl]amino]benzoyl)amino]-3-carboxypropyl](hydroxy)phosphoryl]methyl]pentanedioic acid
IC50: 0.000041 mM for 2-[[(4-[[(2-amino-4-oxo-3,4-dihydropteridin-6-yl)methyl]amino]phenyl)(hydroxy)phosphoryl]methyl]pentanedioic acid
KM: non-standard kinetics at high glutamate and ATP concentrations, being partially inhibited by increasing concentrations of its principal substrate, dihydropteroate. Binding of dihydropteroate to the catalytic and inhibitory sites exhibits dissociation constants of 0.50 microM and 1.25 microM, respectively. Under lower co-substrate concentrations, data fit the Michaelis-Menten equation; 0.00088 mM for dihydropteroate; 0.00088 mM for dihydropteroate (pH 10.0, 37°C); 0.00597 mM for glutamate; 0.006 mM for L-Glu (pH 10.0, 37°C); 0.0228 mM for ATP; 0.0228 mM for ATP (pH 10.0, 37°C)
Expression: expressed as single bifunctional protein with folypolyglutamate synthase, EC 6.3.2.17
Subunits: monomer; monomer (1 * 62400, calculated for His-tagged recombinant protein, 1 * 62000, SDS-PAGE)
Molecular weight: 62000 Da (1 * 62400, calculated for His-tagged recombinant protein, 1 * 62000, SDS-PAGE); 62400 Da (1 * 62400, calculated for His-tagged recombinant protein, 1 * 62000, SDS-PAGE); 90000 Da (gel filtration, His-tagged recombinant protein)
pH optimum: 10 (assay at)
Temperature optimum: 37 °C (assay at)
Cloning: expression in Escherichia coli BL21 cells; expression of His-tagged protein in Escherichia coli
Application: medicine (target for antimalarial therapy)
Names used: DHFS; dihydrofolate synthase; PfDHFS-FPGS (bifunctional protein together with folypolyglutamate synthase, EC 6.3.2.17)

Bacon, D.; Tang, D.; Salas, C.; Roncal, N.; Lucas, C.; Gerena, L.; Tapia, L.; Llanos-Cuentas, A.; Garcia, C.; Solari, L.; Kyle, D.; Magill, A. Effects of point mutations in Plasmodium falciparum dihydrofolate reductase and dihydropterate synthase genes on clinical outcomes and in vitro susceptibility to sulfadoxine and pyrimethamine (2009), PLoS ONE, 4, e6762.
Organisms: Plasmodium falciparum
Application: medicine (study on therapeutic efficacy of sulfadoxine-pyrimethamine at two locations in the Peruvian Amazon in order to correlate the presence of polymorphisms in Plasmodium falciparum dihydrofolate reductase and dihydropteroate synthase to in vitro parasite susceptibility to sulfadoxine and pyrimethamine and to in vivo treatment outcomes. A single mutation present in the isolate obtained at the time of enrollment from either dihydrofolate reductase, 164L, or dihydropteroate synthase, 540E, predicts treatment failure as well as any other single gene alone or in combination. Patients carrying parasites with the dihydrofolate reductase 164L mutation are 3.6times as likely to be treatment failures while patients carrying parasites with the dihydropteroate synthase 540E mutation are 2.6times as likely to fail treatment. Patients with both dihydrofolate reductase 164L and dihydropteroate synthase 540E mutations are 4.1times as likely to be treatment failures compared to patients having both wild forms I164 and K540)

Zhao, F.; Wang, X.D.; Erber, L.N.; Luo, M.; Guo, A.Z.; Yang, S.S.; Gu, J.; Turman, B.J.; Gao, Y.R.; Li, D.F.; Cui, Z.Q.; Zhang, Z.P.; Bi, L.J.; Baughn, A.D.; Zhang, X.E.; Deng, J.Y. Binding pocket alterations in dihydrofolate synthase confer resistance to para-aminosalicylic acid in clinical isolates of Mycobacterium tuberculosis (2014), Antimicrob. Agents Chemother., 58, 1479-1487.
Organisms: Mycobacterium tuberculosis, Mycobacterium tuberculosis H37Rv, Mycobacterium tuberculosis variant bovis
Protein: folC (I6Y0R5) (gene folC) [Mycobacterium tuberculosis, Mycobacterium tuberculosis H37Rv]; A0A0H3M8P3 (gene folC) [Mycobacterium tuberculosis variant bovis]
Natural substrates and products: ATP + 7,8-dihydropteroate + L-glutamate -> ADP + phosphate + 7,8-dihydropteroylglutamate [Mycobacterium tuberculosis, Mycobacterium tuberculosis variant bovis, Mycobacterium tuberculosis H37Rv]
Cofactors: ATP [Mycobacterium tuberculosis, Mycobacterium tuberculosis variant bovis]
Metals and ions: Mg2+ (required) [Mycobacterium tuberculosis]
Function: malfunction (in Mycobacterium bovis clinical isolates missense mutations within the coding sequence of the folC gene cause alterations within the 7,8-dihydropteroate binding pocket resulting in 4-aminosalicylic acid resistance. The alterations in the substrate binding pocket result in reduced dihydrofolate synthase activity and abolish the bioactivation of hydroxydihydropteroate to hydroxydihydrofolate. Introduction of a wild-type copy of folC fully restores PAS susceptibility in folC mutant strains) [Mycobacterium tuberculosis variant bovis]; malfunction (in Mycobacterium tuberculosis clinical isolates missense mutations within the coding sequence of the folC gene cause alterations within the 7,8-dihydropteroate binding pocket resulting in 4-aminosalicylic acid resistance. The alterations in the substrate binding pocket result in reduced dihydrofolate synthase activity and abolish the bioactivation of hydroxydihydropteroate to hydroxydihydrofolate. Introduction of a wild-type copy of folC fully restores PAS susceptibility in folC mutant strains) [Mycobacterium tuberculosis]
Variants: A183P (naturally occuring conserved mutation, the mutant shows reduced enzyme activity) [Mycobacterium tuberculosis variant bovis]; D112A (naturally occuring mutation) [Mycobacterium tuberculosis]; E153A (naturally occuring conserved mutation, the mutant shows reduced enzyme activity) [Mycobacterium tuberculosis]; E153G (naturally occuring conserved mutation) [Mycobacterium tuberculosis]; E40G (naturally occuring mutation) [Mycobacterium tuberculosis]; F152L (naturally occuring conserved mutation) [Mycobacterium tuberculosis]; F152S (naturally occuring conserved mutation) [Mycobacterium tuberculosis]; G111S (naturally occuring mutation) [Mycobacterium tuberculosis]; I43A (naturally occuring mutation) [Mycobacterium tuberculosis]; I43T (naturally occuring mutation, the mutant shows reduced enzyme activity) [Mycobacterium tuberculosis]; 4-aminosalicylic acid susceptibility of mutant strains, overview [Mycobacterium tuberculosis]; N73S (naturally occuring conserved mutation) [Mycobacterium tuberculosis]; R410W (naturally occuring mutation) [Mycobacterium tuberculosis]; R49W (naturally occuring conserved mutation, the mutant shows reduced enzyme activity) [Mycobacterium tuberculosis variant bovis]; S150G (naturally occuring conserved mutation) [Mycobacterium tuberculosis]; S150R (naturally occuring conserved mutation) [Mycobacterium tuberculosis]
pH optimum: 9.5 (assay at) [Mycobacterium tuberculosis]
Temperature optimum: 37 °C (assay at) [Mycobacterium tuberculosis]
Cloning: gene folC, cloning and expression of wild-type and mutant enzymes with maltose binding protein-tag linked by a factor Xa cleavage site in Escherichia coli strain BL21(DE3) [Mycobacterium tuberculosis]
Purification: recombinant wild-type and mutant enzymes with maltose binding protein-tag linked by a factor Xa cleavage site from Escherichia coli strain BL21(DE3) by amylose affinity chromatography, tag cleavage by faxtor Xa, dialysis, and anion exchange chromatography [Mycobacterium tuberculosis]
Names used: FolC [Mycobacterium tuberculosis, Mycobacterium tuberculosis variant bovis]

Luraschi, A.; Cisse, O.H.; Monod, M.; Pagni, M.; Hauser, P.M. Functional characterization of the Pneumocystis jirovecii potential drug targets dhfs and abz2 involved in folate biosynthesis (2015), Antimicrob. Agents Chemother., 59, 2560-2566 .
Organisms: Pneumocystis jirovecii, Pneumocystis jirovecii SE8
Protein: L0PF87 [Pneumocystis jirovecii, Pneumocystis jirovecii SE8]
Natural substrates and products: ATP + 7,8-dihydropteroate + L-glutamate -> ADP + phosphate + 7,8-dihydropteroylglutamate (i.e. 7,8-dihydropteroate) [Pneumocystis jirovecii, Pneumocystis jirovecii SE8]
Cofactors: ATP [Pneumocystis jirovecii]
Metals and ions: Mg2+ (required) [Pneumocystis jirovecii]
Function: metabolism (the enzyme is involved in the biosynthesis of folic acid and tetrahydrofolate, pathway overview. The DHFS enzyme carries out the final step of folic acid biosynthesis, namely, the addition of a glutamate to dihydropteroate to make folic acid (i.e. dihydrofolate)) [Pneumocystis jirovecii]; physiological function (the enzyme is essential for the life of the pathogen. The enzyme catalyzes the last step of folic acid, i.e. vitamin B9, biosynthesis) [Pneumocystis jirovecii]
Cloning: gene dhfs, DNA and amino acid sequence determination and analysis, DNA is isolated from a bronchoalveolar lavage fluid sample of a patient, sequence comparisons, subcloning in Escherichia coli strain DH5alpha, heterologous expression of the enzyme can rescue of the null allele of the orthologous gene of Saccharomyces cerevisiae strain LCY1, functional complementation of the strain lacking the DHFS encoding gene FOL3 [Pneumocystis jirovecii]
Application: drug development (enzyme dihydrofolate synthase is a target for development of specific drugs against infections with the human pathogen Pneumocystis jirovecii that can cause pneumonia) [Pneumocystis jirovecii]
Names used: DHFS [Pneumocystis jirovecii]; PNEJI1_000945 [Pneumocystis jirovecii]